A lipid-related gene of Macaca mulatta (LIPID MAPS Proteome Database).

KEGG pathways: Glycerophospholipid metabolism
GO function: transferase activity, transferring acyl groups (IEA)
GO component: cytoplasm (IEA); membrane (IEA)
Domains: Phospholipid/glycerol acyltransferase

This is LPGAT1, lysophosphatidylglycerol acyltransferase 1 (Macaca mulatta).